Reaction: 2 nitric oxide + NAD(P)H + 2 O2 = NAD(P) + 2 nitrate
Not balanced or not checked.
Compounds:
- nitric oxide (MNXM1107902; chebi:16480), NO, charge 0, SMILES [N]=O
- NAD(P)H (MNXM162231; metacycM:NADH-P-OR-NOP), C21H26N7O14P2*, charge -2, SMILES [*]O[C@@H]1[C@H](O)[C@@H](COP(=O)([O-])OP(=O)([O-])OC[C@H]2O[C@@H](N3C=CCC(C(N)=O)=C3)[C@H](O)[C@@H]2O)O[C@H]1N1C=NC2=C1N=CN=C2N
- O2 (MNXM735438; chebi:15379), O2, charge 0, SMILES O=O
- NAD(P) (MNXM137; metacycM:NAD-P-OR-NOP), C21H25N7O14P2*, charge -1, SMILES [*]O[C@@H]1[C@H](O)[C@@H](COP(=O)([O-])OP(=O)([O-])OC[C@H]2O[C@@H]([N+]3=CC=CC(C(N)=O)=C3)[C@H](O)[C@@H]2O)O[C@H]1N1C=NC2=C(N)N=CN=C21
- nitrate (MNXM732398; chebi:17632), NO3, charge -1, SMILES O=[N+]([O-])[O-]

The same reaction in each source database:
- MetaCyc: 2 nitric oxide + 2 dioxygen + NAD(P)H => 2 nitrate + NAD(P)+ + H+
- ModelSEED: 2 O2 + 2 NO + NADH-P-OR-NOP = H+ + 2 Nitrate + NAD-P-OR-NOP

Names: nitric oxide,NAD(P)H:oxygen oxidoreductase; NOD; R621-RXN.c; nitric oxide dioxygenase
EC numbers: 1.14.12.17 (nitric oxide dioxygenase)
Source identifiers: MetaCyc R621-RXN, ModelSEED rxn20769
MetaNetX MNXR191443
